# Malt-Cer
KEGG glycan G09516
Also called: (Glc)2 (Cer)1

[Properties]
- Mass: 324.3 (Cer)
- Composition: (Glc)2 (Cer)1

[Cross-references]
- CCSD
- GlyTouCan: G66120GK
- JCGGDB: JCGG-STR030705
